Relations of Homo sapiens MIRLET7A1 in Comparative Toxicogenomics Database, through Pathway Commons
Gene-to-gene relations here were derived automatically, often by joining two papers through a shared chemical. They need not mean that one gene acts on the other.

MIRLET7A1 controls expression of CASP3 [PMID 30713602]; GAS7 [PMID 30713602].
MIRLET7A1 is affected by Lactic Acid [PMID 30851411]; cannabidiol [PMID 30713602]; decabromodiphenyl ether [PMID 34166751].